Kinase: Srpk2 (SRSF protein kinase 2)
Species: Rattus norvegicus
Database: PhosphoSitePlus kinase-substrate dataset
Notation: residue and position, then seven residues on each side, with modifiable residues in lower case

Substrates (1):
- Rims1 (regulating synaptic membrane exocytosis 1): S1078 RPDTSLHsPERERHS (in vivo); S287 KQASRSRsEPPRERK (in vivo); S447 ARVsPPEsPRARAAA (in vivo); S1045 PRAKRGRsAESLHMT (in vivo); S1066 LDRARSAsTNCLRPD (in vivo); S413 ARHERRHsDVALPHT (in vitro, human kinase); S1078 RPDTSLHsPERERHS (in vitro, human kinase); S287 KQASRSRsEPPRERK (in vitro, human kinase); S447 ARVsPPEsPRARAAA (in vitro, human kinase); S1045 PRAKRGRsAESLHMT (in vitro, human kinase); S514 ESMLRNDsLSSDQSE (in vitro, human kinase); S1066 LDRARSAsTNCLRPD (in vitro, human kinase)
